MNXR129533: omega-amidase

Reaction: ethanol (MNXM1108092) + 2-oxoglutarate (MNXM1368744) + 2 H(+) (MNXM1) = gamma-Ethyl-alpha-ketoglutarate (MNXM164788) + H2O (WATER)
Mass and charge balanced.
EC numbers: 3.5.1.3 (omega-amidase)

The same reaction in each source database:
- SABIO-RK 10224: H2O + gamma-Ethyl-alpha-ketoglutarate = Ethanol + 2-Oxoglutarate
